Relations of Homo sapiens ABAT in Recon X, through Pathway Commons
The pairs below are inferred automatically from reactions and complexes. Any citations are for those, not for the pair itself.

ABAT catalyses a step that follows the step catalysed by ACO1 [PMID 7721088, 8087205, 10407778, 15304357]; ACO2 [PMID 7721088, 8087205, 10407778, 15304357]; ACSS1 [PMID 1286669, 2211729, 7721088, 10407778, 15304357]; ACSS2 [PMID 1286669, 2211729, 7721088, 10407778, 15304357]; ALDH1B1 [PMID 15304357]; ALDH2 [PMID 15304357]; ALDH4A1 [PMID 454616, 2088925, 3944130, 7721088, 8621661, 9700195 and 4 more]; BCAT2 [PMID 6933702, 7721088, 9165094, 10407778, 11170829, 15304357]; DHCR24 [PMID 13672942, 15304357]; EARS2 [PMID 2925663, 7721088, 8155713, 8269919, 8786138, 9417993 and 1 more]; FASN [PMID 4424886, 4441366, 5099217, 7721088, 8329439, 10407778 and 5 more]; FDFT1 [PMID 656447, 3190233, 7616245, 7721088, 7814412, 10407778]; GLUD2 [PMID 3368458, 7721088, 10407778, 12324473, 15304357]; GOT2 [PMID 754189, 1973834, 3346220, 4052435, 6930651, 7721088 and 9 more]; HIBADH [PMID 7527207, 16466957]; IDH1 [PMID 7721088, 7851425, 9866202, 10407778, 11238307, 15173171 and 2 more]; IDH2 [PMID 11969, 7721088, 7851425, 8187868, 9866202, 10407778 and 10 more]; IDH3A [PMID 4336621, 7721088, 7851425, 10407778, 10601238, 14555658 and 6 more]; IDH3B [PMID 4336621, 7721088, 7851425, 10407778, 10601238, 14555658 and 6 more]; IDH3G [PMID 4336621, 7721088, 7851425, 10407778, 10601238, 14555658 and 6 more]; LDHA [PMID 4066712, 7721088, 7814412, 10407778]; LDHAL6B [PMID 4066712, 7721088, 7814412, 10407778]; LDHB [PMID 4066712, 7721088, 7814412, 10407778]; MAN1C1 [PMID 319948, 894284, 3003502, 4436326, 5114531, 7721088 and 2 more]; NDUFA1 [PMID 2925663, 7721088, 8155713, 8269919, 8786138, 9417993 and 1 more].
ABAT catalyses a step that follows the step catalysed by NDUFA10 [PMID 2925663, 7721088, 8155713, 8269919, 8786138, 9417993 and 1 more]; NDUFA11 [PMID 2925663, 7721088, 8155713, 8269919, 8786138, 9417993 and 1 more]; NDUFA12 [PMID 2925663, 7721088, 8155713, 8269919, 8786138, 9417993 and 1 more]; NDUFA13 [PMID 2925663, 7721088, 8155713, 8269919, 8786138, 9417993 and 1 more]; NDUFA2 [PMID 2925663, 7721088, 8155713, 8269919, 8786138, 9417993 and 1 more]; NDUFA3 [PMID 2925663, 7721088, 8155713, 8269919, 8786138, 9417993 and 1 more]; NDUFA4 [PMID 2925663, 7721088, 8155713, 8269919, 8786138, 9417993 and 1 more]; NDUFA4L2 [PMID 2925663, 7721088, 8155713, 8269919, 8786138, 9417993 and 1 more]; NDUFA5 [PMID 2925663, 7721088, 8155713, 8269919, 8786138, 9417993 and 1 more]; NDUFA6 [PMID 2925663, 7721088, 8155713, 8269919, 8786138, 9417993 and 1 more]; NDUFA7 [PMID 2925663, 7721088, 8155713, 8269919, 8786138, 9417993 and 1 more]; NDUFA8 [PMID 2925663, 7721088, 8155713, 8269919, 8786138, 9417993 and 1 more]; NDUFA9 [PMID 2925663, 7721088, 8155713, 8269919, 8786138, 9417993 and 1 more]; NDUFAB1 [PMID 2925663, 7721088, 8155713, 8269919, 8786138, 9417993 and 1 more]; NDUFB1 [PMID 2925663, 7721088, 8155713, 8269919, 8786138, 9417993 and 1 more]; NDUFB10 [PMID 2925663, 7721088, 8155713, 8269919, 8786138, 9417993 and 1 more]; NDUFB11 [PMID 2925663, 7721088, 8155713, 8269919, 8786138, 9417993 and 1 more]; NDUFB2 [PMID 2925663, 7721088, 8155713, 8269919, 8786138, 9417993 and 1 more]; NDUFB3 [PMID 2925663, 7721088, 8155713, 8269919, 8786138, 9417993 and 1 more]; NDUFB4 [PMID 2925663, 7721088, 8155713, 8269919, 8786138, 9417993 and 1 more]; NDUFB5 [PMID 2925663, 7721088, 8155713, 8269919, 8786138, 9417993 and 1 more]; NDUFB6 [PMID 2925663, 7721088, 8155713, 8269919, 8786138, 9417993 and 1 more]; NDUFB7 [PMID 2925663, 7721088, 8155713, 8269919, 8786138, 9417993 and 1 more]; NDUFB8 [PMID 2925663, 7721088, 8155713, 8269919, 8786138, 9417993 and 1 more]; NDUFB9 [PMID 2925663, 7721088, 8155713, 8269919, 8786138, 9417993 and 1 more].
ABAT catalyses a step that follows the step catalysed by NDUFC1 [PMID 2925663, 7721088, 8155713, 8269919, 8786138, 9417993 and 1 more]; NDUFC2 [PMID 2925663, 7721088, 8155713, 8269919, 8786138, 9417993 and 1 more]; NDUFS1 [PMID 2925663, 7721088, 8155713, 8269919, 8786138, 9417993 and 1 more]; NDUFS3 [PMID 2925663, 7721088, 8155713, 8269919, 8786138, 9417993 and 1 more]; NDUFS4 [PMID 2925663, 7721088, 8155713, 8269919, 8786138, 9417993 and 1 more]; NDUFS5 [PMID 2925663, 7721088, 8155713, 8269919, 8786138, 9417993 and 1 more]; NDUFS6 [PMID 2925663, 7721088, 8155713, 8269919, 8786138, 9417993 and 1 more]; NDUFS8 [PMID 2925663, 7721088, 8155713, 8269919, 8786138, 9417993 and 1 more]; NDUFV2 [PMID 2925663, 7721088, 8155713, 8269919, 8786138, 9417993 and 1 more]; NDUFV3 [PMID 2925663, 7721088, 8155713, 8269919, 8786138, 9417993 and 1 more]; OAT [PMID 1737786, 6819292, 7721088, 7851425, 9514741, 10407778 and 1 more]; SLC25A11 [PMID 7721088, 10407778, 14598172, 15304357]; SLC25A12 [PMID 7721088, 10407778, 14598172, 15304357]; SLC25A13 [PMID 7721088, 10407778, 14598172, 15304357]; SLC25A18 [PMID 7721088, 10407778, 14598172, 15304357]; SLC25A21 [PMID 7721088, 10407778, 11083877, 15304357]; SLC25A22 [PMID 7721088, 10407778, 14598172, 15304357]; TAT [PMID 1973834, 6128088, 7721088, 7999802, 10407778, 15304357].
ABAT catalyses a step that precedes the step catalysed by ABCD1 [PMID 7721088, 10407778, 14598172, 15304357]; ACO1 [PMID 7721088, 8087205, 10407778, 15304357]; ACO2 [PMID 7721088, 8087205, 10407778, 15304357]; ACSS1 [PMID 1286669, 2211729, 7721088, 10407778, 15304357]; ACSS2 [PMID 1286669, 2211729, 7721088, 10407778, 15304357]; ALDH18A1 [PMID 7721088, 7851425, 10037775, 10407778, 15304357]; ALDH4A1 [PMID 454616, 2088925, 7721088, 10407778, 15304357, 15663181]; ALDH6A1 [PMID 1527093, 6418146, 10947204, 11238307, 15304357]; BCAT2 [PMID 6933702, 7721088, 9165094, 10407778, 11170829, 15304357]; DLD [PMID 1542694, 7721088, 10407778, 15304357]; DLST [PMID 1542694, 7721088, 10407778, 15304357]; EARS2 [PMID 2925663, 7721088, 7851425, 8155713, 8269919, 8786138 and 4 more]; FASN [PMID 4424886, 4441366, 5099217, 7721088, 8329439, 10407778 and 5 more]; FDFT1 [PMID 656447, 3190233, 7616245, 7721088, 7814412, 10407778]; FPGS [PMID 1409616, 7721088, 7851425, 8662720, 10407778, 10777604 and 2 more]; GLUD2 [PMID 3368458, 7721088, 10407778, 12324473, 15304357]; GOT2 [PMID 754189, 1973834, 3346220, 4052435, 6930651, 7721088 and 9 more]; HIBADH [PMID 7527207]; IDH1 [PMID 7721088, 9866202, 10407778, 15304357, 16489927]; IDH2 [PMID 7721088, 8187868, 9866202, 10407778, 12234803, 15304357 and 1 more]; LDHA [PMID 4066712, 7721088, 7814412, 10407778]; LDHAL6B [PMID 4066712, 7721088, 7814412, 10407778]; LDHB [PMID 4066712, 7721088, 7814412, 10407778]; NAGS [PMID 7126172, 7721088, 7851425, 10407778, 11238307, 12459178 and 2 more]; NDUFA1 [PMID 2925663, 7721088, 8155713, 8269919, 8786138, 9417993 and 1 more].
ABAT catalyses a step that precedes the step catalysed by NDUFA10 [PMID 2925663, 7721088, 8155713, 8269919, 8786138, 9417993 and 1 more]; NDUFA11 [PMID 2925663, 7721088, 8155713, 8269919, 8786138, 9417993 and 1 more]; NDUFA12 [PMID 2925663, 7721088, 8155713, 8269919, 8786138, 9417993 and 1 more]; NDUFA13 [PMID 2925663, 7721088, 8155713, 8269919, 8786138, 9417993 and 1 more]; NDUFA2 [PMID 2925663, 7721088, 8155713, 8269919, 8786138, 9417993 and 1 more]; NDUFA3 [PMID 2925663, 7721088, 8155713, 8269919, 8786138, 9417993 and 1 more]; NDUFA4 [PMID 2925663, 7721088, 8155713, 8269919, 8786138, 9417993 and 1 more]; NDUFA4L2 [PMID 2925663, 7721088, 8155713, 8269919, 8786138, 9417993 and 1 more]; NDUFA5 [PMID 2925663, 7721088, 8155713, 8269919, 8786138, 9417993 and 1 more]; NDUFA6 [PMID 2925663, 7721088, 8155713, 8269919, 8786138, 9417993 and 1 more]; NDUFA7 [PMID 2925663, 7721088, 8155713, 8269919, 8786138, 9417993 and 1 more]; NDUFA8 [PMID 2925663, 7721088, 8155713, 8269919, 8786138, 9417993 and 1 more]; NDUFA9 [PMID 2925663, 7721088, 8155713, 8269919, 8786138, 9417993 and 1 more]; NDUFAB1 [PMID 2925663, 7721088, 8155713, 8269919, 8786138, 9417993 and 1 more]; NDUFB1 [PMID 2925663, 7721088, 8155713, 8269919, 8786138, 9417993 and 1 more]; NDUFB10 [PMID 2925663, 7721088, 8155713, 8269919, 8786138, 9417993 and 1 more]; NDUFB11 [PMID 2925663, 7721088, 8155713, 8269919, 8786138, 9417993 and 1 more]; NDUFB2 [PMID 2925663, 7721088, 8155713, 8269919, 8786138, 9417993 and 1 more]; NDUFB3 [PMID 2925663, 7721088, 8155713, 8269919, 8786138, 9417993 and 1 more]; NDUFB4 [PMID 2925663, 7721088, 8155713, 8269919, 8786138, 9417993 and 1 more]; NDUFB5 [PMID 2925663, 7721088, 8155713, 8269919, 8786138, 9417993 and 1 more]; NDUFB6 [PMID 2925663, 7721088, 8155713, 8269919, 8786138, 9417993 and 1 more]; NDUFB7 [PMID 2925663, 7721088, 8155713, 8269919, 8786138, 9417993 and 1 more]; NDUFB8 [PMID 2925663, 7721088, 8155713, 8269919, 8786138, 9417993 and 1 more]; NDUFB9 [PMID 2925663, 7721088, 8155713, 8269919, 8786138, 9417993 and 1 more].
ABAT catalyses a step that precedes the step catalysed by NDUFC1 [PMID 2925663, 7721088, 8155713, 8269919, 8786138, 9417993 and 1 more]; NDUFC2 [PMID 2925663, 7721088, 8155713, 8269919, 8786138, 9417993 and 1 more]; NDUFS1 [PMID 2925663, 7721088, 8155713, 8269919, 8786138, 9417993 and 1 more]; NDUFS3 [PMID 2925663, 7721088, 8155713, 8269919, 8786138, 9417993 and 1 more]; NDUFS4 [PMID 2925663, 7721088, 8155713, 8269919, 8786138, 9417993 and 1 more]; NDUFS5 [PMID 2925663, 7721088, 8155713, 8269919, 8786138, 9417993 and 1 more]; NDUFS6 [PMID 2925663, 7721088, 8155713, 8269919, 8786138, 9417993 and 1 more]; NDUFS8 [PMID 2925663, 7721088, 8155713, 8269919, 8786138, 9417993 and 1 more]; NDUFV2 [PMID 2925663, 7721088, 8155713, 8269919, 8786138, 9417993 and 1 more]; NDUFV3 [PMID 2925663, 7721088, 8155713, 8269919, 8786138, 9417993 and 1 more]; OAT [PMID 1737786, 6819292, 7721088, 7851425, 9514741, 10407778 and 1 more]; OGDH [PMID 1542694, 7721088, 10407778, 15304357]; PDHX [PMID 1542694, 7721088, 10407778, 15304357]; SLC25A11 [PMID 7721088, 10407778, 14598172, 15304357]; SLC25A12 [PMID 7721088, 10407778, 14598172, 15304357]; SLC25A13 [PMID 7721088, 10407778, 14598172, 15304357]; SLC25A18 [PMID 7721088, 10407778, 14598172, 15304357]; SLC25A21 [PMID 7721088, 10407778, 11083877, 15304357]; SLC25A22 [PMID 7721088, 10407778, 14598172, 15304357]; TAT [PMID 1973834, 6128088, 7721088, 7999802, 10407778, 15304357].
ABAT controls consumption of (S)-3-aminoisobutyric acid; 2-methyl-3-oxopropanoate; 2-oxoglutarate(2-) [PMID 7721088, 7851425, 10407778, 11238307, 15304357]; 3-oxopropanoate [PMID 15304357]; 4-Aminobutanoate [PMID 7721088, 10407778]; 4-oxobutanoate [PMID 7721088, 10407778]; L-glutamate(1-) [PMID 7721088, 10407778, 15304357]; beta-alanine [PMID 15304357].
ABAT controls production of (S)-3-aminoisobutyric acid; 2-methyl-3-oxopropanoate; 2-oxoglutarate(2-) [PMID 7721088, 10407778, 15304357]; 3-oxopropanoate [PMID 11238307, 15304357]; 4-Aminobutanoate [PMID 7721088, 10407778]; 4-oxobutanoate [PMID 7721088, 7851425, 10407778]; L-glutamate(1-) [PMID 7721088, 7851425, 10407778, 11238307, 15304357]; beta-alanine [PMID 15304357].
ABAT controls transport of the chemical (S)-3-aminoisobutyric acid.